Automatic matches of the figure's words to Mus musculus gene names (unchecked): Kdsr, Spt, Tag

Caption: A scheme of CerS-interacting proteins. The upper branch shows the proteins involved in the pathway by which acyl-CoAs are supplied to the CerS, with enzymes encircled in blue and metabolic intermediates in black. The lower branch shows the enzymes (encircled in yellow) involved in ceramide synthesis. CerS are shown as a dimer (), with a related protein, FAM57B, indicated due to its ability to regulate CerS activity and levels (). For further details, see text. ACBP, acyl-CoA-binding protein; ACSL, long-chain acyl-CoA synthetase; CerS, ceramide synthase; DAG, diacylglycerol; DEGS, dihydroceramide desaturase; ELOVL, elongation of very long-chain fatty acids protein; FATP, fatty acid transport protein; KDSR, 3-ketosphinganine reductase; LC, long-chain; SPT, serine palmitoyltransferase; TAG, triacylglycerol; VLC, very long-chain.
Paper: Fatty acid transport protein 2 interacts with ceramide synthase 2 to promote ceramide synthesis. Jiyoon L. Kim, et al. J Biol Chem. 2022 Apr;298(4):101735. PMC8931434, F6
Pathway figure: Fatty acid transport protein 2 interacts with ceramide synthase 2 to promote ceramide synthesis
